Text mining of the figure suggests these Homo sapiens genes: CTSL, NLN, DECR1, HMGA1, SLC25A1, SLC16A1, MCAT, MCPH1, PMVK, DPEP1, ATP8A2, MATN1, GATA3, TPSAB1, TPSB2, TIMM8A, MLRL, IK, DYRK3, FDPS, MSX2, GGPS1, HBEGF, RUNX2

Caption: Biosynthesis of plant volatile terpenoids via MVA and MEP pathways catalyzed by distinct terpene synthases. Sources of the specific cases cited in this figure are as follows: Red River [23], F. refracta [24], Aquilegia [25], Morella rubra [26], Prunus persica L. Batsch [27], Lilium ‘Siberia’ [28], Salvia sclarea (L.) [29], Tetradenia riparia [30], and Thuja occidentalis [31]. The following abbreviations are used in this figure: TPS-M, monoterpene synthase; TPS-ST, sesquiterpene synthase; TPS-DT, diterpene synthase
Paper: Biosynthetic Machinery to Abiotic Stress-Driven Emission: Decoding Multilayer Regulation of Volatile Terpenoids in Plants. Yingying Shan, et al. Antioxidants (Basel). 2025 Jun;14(6). PMC12190140, F1
Pathway figure: Biosynthesis of plant volatile terpenoids via MVA and MEP pathways catalyzed by distinct terpene synthases
